Caption: The Warburg effect and typical glucose metabolism in cancer cells. Cancer cells absorb higher levels of glucose than normal cells and generate energy by the non-oxidative breakdown of glucose (glycolysis). Cancer cells are generally found under hypoxic conditions, and glucose uptake and glycolytic pathway metabolisms are upregulated by hypoxia-inducible factor-1 (HIF-1). HIF-1 upregulates glucose transporter expression, such as GLUT1 and GLUT3, and increases glucose uptake. It also activates enzymes for glycolysis such as HK2, PFK, PKM2, and LDH. Lastly, HIF-1 inhibits the pathway at the pyruvate conversion to acetyl-CoA step by activating PDK1.
Paper: Potential of Photodynamic Therapy Based on Sugar-Conjugated Photosensitizers. Hiromi Kataoka, et al. J Clin Med. 2021 Feb;10(4):841. PMC7922816, F1
Pathway figure: Warburg effect and typical glucose metabolism in cancer cells
